# L-threonate 2-dehydrogenase
KEGG ortholog K08319
Symbol: ltnD
EC: 1.1.1.411

Functional classification
KEGG Orthology (KO) > Not Included in Pathway or Brite > Unclassified: metabolism > Enzymes with EC numbers
Enzymes > 1. Oxidoreductases > 1.1  Acting on the CH-OH group of donors > 1.1.1  With NAD+ or NADP+ as acceptor > 1.1.1.411  L-threonate 2-dehydrogenase

Genes in model organisms
Escherichia coli K-12 MG1655: ygbJ

Cross-references
COG: COG2084

References
Zhang X et al. Assignment of function to a domain of unknown function: DUF1537 is a new kinase family in catabolic pathways for acid sugars. Proc Natl Acad Sci U S A 113:E4161-9 (2016) doi:10.1073/pnas.1605546113
